Secondary metabolite biosynthesis in Coprinellus micaceus (Glistening ink-cap mushroom) (Coprinus micaceus)

Class: Secondary metabolite biosynthesis

Member: Methyltransferase/ribosomally synthesized type I borosin cyclic peptide precursor cmiMA, gene cmiMA, UniProt A0A4Y7TJF3, EC 2.1.1.-
  Function: Fusion protein of the methyltransferase cmiM and a type I borosin core peptide; part of the gene cluster that mediates the biosynthesis of a type I borosin, a highly methylated cyclic peptide with potent biological activities (PubMed:31117659). Type I borosins derive from the C-terminus of the fusion protein, and it is the same protein that methylates its own C-terminus using S-adenosyl methionine (SAM) (PubMed:31117659). The C-terminus is subsequently cleaved off and macrocyclized by a prolyloligopeptidase to give the final product (By similarity).
  Evidence for the pathway: curator inference (PMID:31117659)
